# G2/M_transition
Type: phenotype
Organism: Homo sapiens
Identifier: SIGNOR-PH52

Curated causal relations that act on it:
1. CyclinA2/CDK1 (complex: CDK1, CCNA2) up-regulates G2/M_transition (phenotype) (indirect).
  Evidence (PMID 29870721; Homo sapiens): Here we show that cyclin A/cdk1 kinase is the factor triggering mitosis.
2. CyclinB/CDK1 (complex: CDK1, CCNB1) up-regulates G2/M_transition (phenotype) (indirect).
  Evidence (PMID 15549093): The critical target of the G2 checkpoint is the mitosis-promoting activity of the cyclin B/CDK1 kinase, whose activation after various stresses is inhibited by ATM/ATR, CHK1/CHK2 and/or p38-kinase-mediated subcellular sequestration, degradation and/or inhibition of the CDC25 family of phosphatases that normally activate CDK1 at the G2/M boundary